Cd300ld (MGI:MGI:2442358)
Organism: Mus musculus
Type: Gene Ontology causal activity model

Annotated activities:
- Cd300ld acts causally upstream of or within regulation of tumor necrosis factor production [direct assay: PMID 17543387]
- Cd300ld acts causally upstream of or within regulation of interleukin-6 production [direct assay: PMID 17543387]
- Cd300ld has protein binding; input Fcer1g; occurs in macrophage [physical interaction: PMID 17543387]
Other statements:
- Cd300ld (located in plasma membrane (part of macrophage)) [direct assay: PMID 17543387]